beta-carotene (PW060543)

Organism: Homo sapiens
Category: Metabolic

Description
Beta-carotene metabolic pathway for Positive

Compounds and other labels in the diagram
5281231; B-Carotene; Retinol